MNXR122967: 2,4,6-trinitrotoluene 4-nitroreductase

Reaction: 4-nitroso-2,6-dinitrotoluene (MNXM10228) + NADP(+) (MNXM5) + H2O (WATER) = 2,4,6-trinitrotoluene (MNXM1094296) + H(+) (MNXM1) + NADPH (MNXM738702)
Mass and charge balanced.

The same reaction in each source database:
- MetaCyc RXN-9746 (2,4,6-trinitrotoluene 4-nitroreductase): 4-nitroso-2,6-dinitrotoluene + H2O + NADP+ <= 2,4,6-trinitrotoluene + NADPH + H+
